MYLIP (myosin regulatory light chain interacting protein)
Homo sapiens, UbiBrowser, known E3 ligase substrates

E3 family: RING

Substrates (4):
- MYLIP (myosin regulatory light chain interacting protein)
- LDLR (low density lipoprotein receptor): Ubiquitinated by MYLIP leading to degradation
- LRP8 (LDL receptor related protein 8): PMID 20427281
- VLDLR (very low density lipoprotein receptor): PMID 20427281
